GAGE2E (Homo sapiens): relations recorded in Comparative Toxicogenomics Database

GAGE2E is affected by Aflatoxin B2 alpha [PMID 30157460]; aflatoxin B1 [PMID 30157460]; benzo[a]pyrene [PMID 27901495]; benzo[e]pyrene [PMID 30157460]; methapyrilene [PMID 30157460].